Role of SIK1 in the transition of acute kidney injury into chronic kidney disease
Role of SIK1 in the transition of acute kidney injury into chronic kidney disease. Jinxiu Hu, et al. J Transl Med. 2021;19:69. PMC7885408, F9

Schematic model of the role of SIK1.AA stimulation down-regulated the expression of SIK1, leading to up-regulation of p-β-catenin (Y654) and nuclear accumulation of β-catenin, thus promoting the transcription of target genes by activating the WNT/β-catenin signaling pathway

Possible Homo sapiens genes, matched automatically to the figure's text: GSK3B, APC, CTNNB1, SIK1, LRP6, LRP5
Possible Mus musculus genes, matched automatically to the figure's text: Apc, Ctnnb1, Sik1, Lrp6, Lrp5
